Curated chemical-gene interactions, Comparative Toxicogenomics Database
Organism: Pan troglodytes

Interactions in context:
- the compound inhibits the reaction [CYP3A4 protein results in increased oxidation of 7-benzyloxy-4-trifluoromethylcoumarin] (PMID 19299527)

Compound: Clotrimazole (MeSH D003022)
